Antibiotic biosynthesis in Kitasatospora griseola (Streptomyces griseolosporeus)

Class: Antibiotic biosynthesis

Member: Terpentedienyl-diphosphate synthase, gene cyc1, UniProt Q9AJE4, EC 5.5.1.15
  (2E,6E,10E)-geranylgeranyl diphosphate = terpentedienyl diphosphate [RHEA:25613] PMID:12138123
  Cofactors: Mg(2+)
  Evidence for the pathway: experimental (PMID:11567009, PMID:12138123)
Member: Terpentetriene synthase, gene cyc2, UniProt Q9AJE3, EC 4.2.3.36
  terpentedienyl diphosphate = terpentetriene + diphosphate [RHEA:25617] PMID:12138123
  Cofactors: Mg(2+)
  Function: Involved in the production of the isoprenoid antibiotic terpentecin. Converts terpentedienol diphosphate (TDP) into terpentetriene (TTE). Can also accept geranylgeranyl diphosphate (GGDP) and farnesyl diphosphate (FDP) as substrates.
  Evidence for the pathway: experimental (PMID:11567009, PMID:12138123)
